Hydrogen sulfide biosynthesis in Pseudomonas paraeruginosa (strain DSM 24068 / PA7) (Pseudomonas aeruginosa (strain PA7))

Class: Sulfur metabolism

Sub-pathway: sulfite from sulfate
Step 1 of 3: Sulfate adenylyltransferase subunit 2, gene cysD (PSPA7_5015), UniProt A6VBB6, EC 2.7.7.4
  sulfate + ATP + H(+) = adenosine 5'-phosphosulfate + diphosphate [RHEA:18133]
  Function: With CysN forms the ATP sulfurylase (ATPS) that catalyzes the adenylation of sulfate producing adenosine 5'-phosphosulfate (APS) and diphosphate, the first enzymatic step in sulfur assimilation pathway. APS synthesis involves the formation of a high-energy phosphoric-sulfuric acid anhydride bond driven by GTP hydrolysis by CysN coupled to ATP hydrolysis by CysD.
  Evidence for the pathway: by sequence model
